Organism: Homo sapiens

Regulation collected from pathway and interaction resources:
- CSNK1E (Casein kinase I isoform epsilon) inhibits (majority of sources) or activates [this gene product] [HINT, HPRD, InnateDB, Lit-BM-17, PhosphoPoint, SIGNOR, SPIKE, Wang, phosphoELM; PMID 10848614, 15917222, 16790549, 23555304, 26496610, 32707033, 33961781, 11865049, 15148313, 16750171, 23455922, 16189514]
- CSNK1D (Casein kinase I isoform delta) inhibits [this gene product] [BioGRID, HINT, HPRD, PhosphoPoint, SIGNOR, SPIKE; PMID 11165242, 32707033, 33961781, 11865049, 16189514]
- ATM (Serine-protein kinase ATM) acts on [this gene product] [SPIKE; PMID 16678109, 17525332]
- BTRC (F-box/WD repeat-containing protein 1A) inhibits [this gene product] [InnateDB, SIGNOR; PMID 15917222, 15917223]
- BTRC+CUL1+SKP1 complex inhibits [this gene product] [SPIKE; PMID 15917222, 19106159]
- FBXW11 (F-box/WD repeat-containing protein 11) inhibits [this gene product] [InnateDB, SIGNOR; PMID 15917222, 15917223]
- BTG2 (Protein BTG2) inhibits [this gene product] [SPIKE; PMID 21118894]
- CSNK1A1 (Casein kinase I isoform alpha) inhibits [this gene product] [SIGNOR, SPIKE; PMID 21179498]
- CSNK1G2 (Casein kinase I isoform gamma-2) inhibits [this gene product] [InnateDB, SIGNOR; PMID 15917222]
- MECP2 (Methyl-CpG-binding protein 2) activates [this gene product] [SPIKE; PMID 21118894]
- NPAS2 (Neuronal PAS domain-containing protein 2) activates [this gene product] [SPIKE, Wang; PMID 19106159]
- PAIP2 (Polyadenylate-binding protein-interacting protein 2) inhibits [this gene product] [SPIKE; PMID 21118894]
- TNPO1 (Transportin-1) activates [this gene product] [SIGNOR; PMID 29377895]
- Signalling regulators without a cited paper, each activates [this gene product]: AURKB, CDK7, STK4 [PhosphoNetworks, Wang]; BMAL1, CLOCK, DDR1 [Wang]; CLK1, CYCS [Cui2007, Wang]
- Signalling regulators without a cited paper, each inhibits [this gene product]: CSNK1G3 [Cui2007, Wang]
- BMAL1 (Basic helix-loop-helix ARNT-like protein 1) induces transcription of [this gene product] [ExTRI, GEREDB, KEGG, NTNU.Curated, SIGNOR, TFe, TRRUST, DoRothEA confidence A; PMID 10848603, 11441147, 12032351, 12397359, 15147242, 17660446, 17994337, 19341811, 20106950, 20215567, 20852621, 20930143, 21479263, 22215611, 22750052, 24320178, 25228643]
- CLOCK (Circadian locomoter output cycles protein kaput) induces transcription of [this gene product] [ExTRI, GOA, KEGG, Pavlidis2021, SIGNOR, TRRUST, DoRothEA confidence A; PMID 10848603, 12397359, 15147242, 15193144, 17660446, 17994337, 19341811, 19605937, 20106950, 20551151, 20852621, 20930143, 21479263, 22750052, 22895791]
- BHLHE41 (Class E basic helix-loop-helix protein 41) induces transcription of [this gene product] [ExTRI, GEREDB, GOA; PMID 12397359, 15147242, 15193144]
- CREB1 (Cyclic AMP-responsive element-binding protein 1) induces transcription of [this gene product] [ExTRI, KEGG, NTNU.Curated, ReMap, DoRothEA confidence B; PMID 12032351, 23699513, 24065704]
- NPAS2 (Neuronal PAS domain-containing protein 2) induces transcription of [this gene product] [ExTRI, GEREDB, JASPAR, KEGG, TRRUST, DoRothEA confidence A; PMID 11441147, 17660446, 20817722]
- EGR1 (Early growth response protein 1) induces transcription of [this gene product] [ExTRI, PAZAR, Pavlidis2021, ReMap, DoRothEA confidence B; PMID 19616057, 26471974]
- NFIL3 (Nuclear factor interleukin-3-regulated protein) represses transcription of [this gene product] [ExTRI, SIGNOR; PMID 11316793, 17327493]
- AR (Androgen receptor) regulates transcription of [this gene product] [HTRIdb; PMID 20610535]
- CLOCK+NPAS2 complex induces transcription of [this gene product] [SIGNOR; PMID 20817722]
- FOXP3 (Forkhead box protein P3) regulates transcription of [this gene product] [HTRIdb; PMID 20554955]
- MYC (Myc proto-oncogene protein) induces transcription of [this gene product] [DoRothEA-A, HTRI, HTRIdb, ReMap, RegNetwork, TRED, DoRothEA confidence A; PMID 12695333]
- NR3C1 (Glucocorticoid receptor) induces transcription of [this gene product] [ENCODE-proximal, ReMap, SIGNOR, DoRothEA confidence D; PMID 19805059]
- SIRT1 (NAD-dependent protein deacetylase sirtuin-1) induces transcription of [this gene product] [TRRUST; PMID 22149272]
- SP1 (Transcription factor Sp1) induces transcription of [this gene product] [ExTRI, JASPAR, ReMap, TFactS, DoRothEA confidence C; PMID 7622044]
- hsa-miR-29a-3p targets the mRNA of [this gene product] [miRTarBase; PMID 24578160]
- hsa-miR-29b targets the mRNA of [this gene product] [miRTarBase; PMID 24578160]
- hsa-miR-29c targets the mRNA of [this gene product] [miRTarBase; PMID 24578160]
- Phosphorylation at Ser661 by CSNK1E [KEA; PMID 15148313]
- Phosphorylation at Ser663 by CSNK1E [KEA; PMID 15148313]
- Phosphorylation at Ser714 by CSNK1E [KEA; PMID 16750171]
- Binding partners, no direction known: CHEK2 [SPIKE; PMID 16678109]; CRY1 [HINT, HPRD, Lit-BM-17, SPIKE, Wang; PMID 10531061, 12782655, 23555304, 33961781, 25756610, 26186194, 16189514]; CRY2 [HINT, HPRD, Lit-BM-17, Wang; PMID 23555304, 33961781, 12782655, 25756610]; HIF1A [HPRD, SPIKE; PMID 11726537, 16189514]; PER2 [HINT, HPRD; PMID 33961781, 10848614, 11165242]; PER3 [BioGRID, HPRD, SPIKE; PMID 10837028, 16189514]; TIMELESS [HPRD, Wang; PMID 9856465]

Intercellular roles and location: intracellular
SIGNOR pathways: Circadian clock

Target: PER1
Identifier: O15534
Protein name: Period circadian protein homolog 1